Automatic matches of the figure's words to Homo sapiens gene names (unchecked): BCR, CD79A, CD79B, IRS1, IRS2, PTEN, LYN, PDK1, SYK, BTK, BLNK, GSK3B, MTOR, TSC2, TSC1, RHEB, FOXO1, FOXO3, F3, PDCD4, EIF4E

Caption: Summary of downstream signalling from the BCR and growth factor receptors (GF-R) is shown. Activation of these receptors results in phosphorylation and activation of Akt, which leads to the activation of mTORC1 (PRAS40, RAPTOR), thereby initiating cell processes such as protein synthesis and proliferation. The downstream target of mTORC1, S6K negatively regulates mTORC2 (PROTOR1/2, mSIN1, RICTOR), which is responsible for the activation of Akt. This creates a negative feedback loop, which regulates this pathway. mTORC1 and mTORC2 share the subunits mTOR, GβL, DEPTOR and Tti1/Tel2 (not shown). Akt negatively phosphorylates FOXO1/3, which regulates the cell cycle. Kinases such as AMPK are activated in stress responses and inhibit the mTORC1 pathway. Allosteric inhibitors such as rapamycin and other rapalogs partially inhibit mTORC1 activity, whereas ATP competitive inhibitors such as AZD2014 are pan mTOR inhibitors. All inhibitory and non-inhibitory signalling is represented in blue and green, respectively. PLC, phospholipase C; BLNK, B cell linker; BTK, Bruton tyrosine kinase.
Paper: The role of mTOR-mediated signals during haemopoiesis and lineage commitment. Natasha Malik, et al. Biochem Soc Trans. 2018 Oct 19;46(5):1313-1324. PMC6195642, Figure 1
Pathway figure: AKT/mTOR Signalling Pathway
